Data on one enzyme class from the literature (BRENDA) (part 10 of 16)
Reaction: Broad proteolytic activity. With small-molecule substrates and inhibitors, the major determinant of specificity is P2, which is preferably Leu, Met > Phe, and not Arg
IC50 in Homo sapiens: 0.000001 mM for 7-(2,2-dimethylpropyl)-6-[(1,3-dioxo-2,8-diazaspiro[4.5]dec-2-yl)methyl]-7H-pyrrolo[2,3-d]pyrimidine-2-carbonitrile (IC50 less than 0.000001 mM, pH and temperature not specified in the publication) [Teno 2010]; 0.000001 mM for 6-[(8-benzyl-1,3-dioxo-2,8-diazaspiro[4.5]dec-2-yl)methyl]-7-(2,2-dimethylpropyl)-7H-pyrrolo[2,3-d]pyrimidine-2-carbonitrile (IC50 less than 0.000001 mM, pH and temperature not specified in the publication) [Teno 2010]; 0.000001 mM for 7-(2,2-dimethylpropyl)-6-[(2-oxospiro[indole-3,4'-piperidin]-1(2H)-yl)methyl]-7H-pyrrolo[2,3-d]pyrimidine-2-carbonitrile (IC50 less than 0.000001 mM, pH and temperature not specified in the publication) [Teno 2010]; 0.000001 mM for 7-(2,2-dimethylpropyl)-6-[[4-(4-fluorophenyl)piperazin-1-yl]methyl]-7H-pyrrolo[2,3-d]pyrimidine-2-carbonitrile (pH and temperature not specified in the publication) [Teno 2010]; 0.0000012 mM for 6-benzyl-7-(2,2,2-trifluoroethyl)-7H-pyrrolo[2,3-d]pyrimidine-2-carbonitrile (pH and temperature not specified in the publication) [Teno 2010]; 0.0000017 mM for 7-(2,2-dimethylpropyl)-6-[(5-fluoro-2-oxospiro[indole-3,4'-piperidin]-1(2H)-yl)methyl]-7H-pyrrolo[2,3-d]pyrimidine-2-carbonitrile (pH and temperature not specified in the publication) [Teno 2010]; 0.0000017 mM for 7-(2,2-dimethylpropyl)-6-[[2-oxo-1'-(propan-2-yl)spiro[indole-3,4'-piperidin]-1(2H)-yl]methyl]-7H-pyrrolo[2,3-d]pyrimidine-2-carbonitrile (pH and temperature not specified in the publication) [Teno 2010]; 0.0000017 mM for 7-(2,2-dimethylpropyl)-6-[(5-fluoro-1'-methyl-2-oxospiro[indole-3,4'-piperidin]-1(2H)-yl)methyl]-7H-pyrrolo[2,3-d]pyrimidine-2-carbonitrile (pH and temperature not specified in the publication) [Teno 2010]; 0.0000019 mM for 7-(2,2-dimethylpropyl)-6-[(5-methoxy-1'-methyl-2-oxospiro[indole-3,4'-piperidin]-1(2H)-yl)methyl]-7H-pyrrolo[2,3-d]pyrimidine-2-carbonitrile (pH and temperature not specified in the publication) [Teno 2010]; 0.000002 mM for 7-(2,2-dimethylpropyl)-6-[(1'-methyl-2-oxospiro[indole-3,4'-piperidin]-1(2H)-yl)methyl]-7H-pyrrolo[2,3-d]pyrimidine-2-carbonitrile (pH and temperature not specified in the publication) [Teno 2010]; 0.0000022 mM for 7-(2,2-dimethylpropyl)-6-[[8-(morpholin-4-ylacetyl)-1,3-dioxo-2,8-diazaspiro[4.5]dec-2-yl]methyl]-7H-pyrrolo[2,3-d]pyrimidine-2-carbonitrile (pH and temperature not specified in the publication) [Teno 2010]; 0.0000023 mM for 6-(4-chlorobenzyl)-7-cyclohexyl-7H-pyrrolo[2,3-d]pyrimidine-2-carbonitrile (pH and temperature not specified in the publication) [Teno 2010]
IC50 in Homo sapiens: 0.0000027 mM for 6-[(8-acetyl-1,3-dioxo-2,8-diazaspiro[4.5]dec-2-yl)methyl]-7-(2,2-dimethylpropyl)-7H-pyrrolo[2,3-d]pyrimidine-2-carbonitrile (pH and temperature not specified in the publication) [Teno 2010]; 0.000003 mM for 2-cyano-4-[(2,2-dimethylpropyl)amino]-N-[2-(4-methoxyphenyl)ethyl]pyrimidine-5-carboxamide (IC50 less than 0.000003 mM, pH and temperature not specified in the publication) [Teno 2010]; 0.000003 mM for 2-cyano-4-[(2,2-dimethylpropyl)amino]-N-(2-[4-[2-(1H-imidazol-1-yl)ethoxy]phenyl]ethyl)pyrimidine-5-carboxamide (pH and temperature not specified in the publication) [Teno 2010]; 0.000003 mM for 7-(2,2-dimethylpropyl)-6-[(pyridin-4-yloxy)methyl]-7H-pyrrolo[2,3-d]pyrimidine-2-carbonitrile (pH and temperature not specified in the publication) [Teno 2010]; 0.000004 mM for 6-[(4,5-dichloro-1H-imidazol-1-yl)methyl]-7-(2,2-dimethylpropyl)-7H-pyrrolo[2,3-d]pyrimidine-2-carbonitrile (pH and temperature not specified in the publication) [Teno 2010]; 0.000004 mM for 6-[(5,5-dimethyl-2,4-dioxo-1,3-oxazolidin-3-yl)methyl]-7-(2,2-dimethylpropyl)-7H-pyrrolo[2,3-d]pyrimidine-2-carbonitrile (pH and temperature not specified in the publication) [Teno 2010]; 0.0000042 mM for 2-[[2-cyano-7-(2,2-dimethylpropyl)-7H-pyrrolo[2,3-d]pyrimidin-6-yl]methyl]-N-methyl-1,3-dioxo-2,8-diazaspiro[4.5]decane-8-carboxamide (pH and temperature not specified in the publication) [Teno 2010]; 0.000005 mM for 7-(2,2-dimethylpropyl)-6-(1H-1,2,3-triazol-1-ylmethyl)-7H-pyrrolo[2,3-d]pyrimidine-2-carbonitrile (pH and temperature not specified in the publication) [Teno 2010]; 0.0000054 mM for 6-[[8-(2,4-dimethoxyphenyl)-1,3-dioxo-2,8-diazaspiro[4.5]dec-2-yl]methyl]-7-(2,2-dimethylpropyl)-7H-pyrrolo[2,3-d]pyrimidine-2-carbonitrile (pH and temperature not specified in the publication) [Teno 2010]; 0.000006 mM for 6-(4-chlorobenzyl)-7-(cyclohexylmethyl)-7H-pyrrolo[2,3-d]pyrimidine-2-carbonitrile (pH and temperature not specified in the publication) [Teno 2010]; 0.000006 mM for 6-(cyclohexylamino)-9-[2-(4-methylpiperazin-1-yl)ethyl]-9H-purine-2-carbonitrile (pH and temperature not specified in the publication) [Teno 2010]; 0.000006 mM for 7-(2,2-dimethylpropyl)-6-(1H-imidazol-1-ylmethyl)-7H-pyrrolo[2,3-d]pyrimidine-2-carbonitrile (pH and temperature not specified in the publication) [Teno 2010]; 0.0000062 mM for 2-[[2-cyano-7-(2,2-dimethylpropyl)-7H-pyrrolo[2,3-d]pyrimidin-6-yl]methyl]-N-cyclohexyl-1,3-dioxo-2,8-diazaspiro[4.5]decane-8-carboxamide (pH and temperature not specified in the publication) [Teno 2010]
IC50 in Homo sapiens: 0.0000065 mM for 6-[(1'-acetyl-2-oxospiro[indole-3,4'-piperidin]-1(2H)-yl)methyl]-7-(2,2-dimethylpropyl)-7H-pyrrolo[2,3-d]pyrimidine-2-carbonitrile (pH and temperature not specified in the publication) [Teno 2010]; 0.000014 mM for 6-(cyclohexylamino)-9-[(2S,3R,4S,5R)-3,4-dihydroxy-5-(hydroxymethyl)tetrahydrofuran-2-yl]-9H-purine-2-carbonitrile (pH and temperature not specified in the publication) [Teno 2010]; 0.000015 mM for 6-benzyl-7-cyclohexyl-7H-pyrrolo[2,3-d]pyrimidine-2-carbonitrile (pH and temperature not specified in the publication) [Teno 2010]; 0.000017 mM for 6-(4-chlorobenzyl)-7-(2-cyclopentylethyl)-7H-pyrrolo[2,3-d]pyrimidine-2-carbonitrile (pH and temperature not specified in the publication) [Teno 2010]; 0.000022 mM for 2-cyano-4-(cyclohexylamino)-N-[2-(4-methoxyphenyl)ethyl]pyrimidine-5-carboxamide (pH and temperature not specified in the publication) [Teno 2010]; 0.000025 mM for 2-cyano-4-[(2,2-dimethylpropyl)amino]-N-[2-[4-(4-methylpiperazin-1-yl)phenyl]ethyl]pyrimidine-5-carboxamide (pH and temperature not specified in the publication) [Teno 2010]; 0.000047 mM for 2-cyano-4-(cyclohexylamino)-N-[2-[4-(4-methylpiperazin-1-yl)phenyl]ethyl]pyrimidine-5-carboxamide (pH and temperature not specified in the publication) [Teno 2010]; 0.0001 mM for 6-(4-chlorobenzyl)-7-(2-phenylethyl)-7H-pyrrolo[2,3-d]pyrimidine-2-carbonitrile (pH and temperature not specified in the publication) [Teno 2010]; 0.0001 mM for 6-(4-chlorobenzyl)-7-(4,4,4-trifluorobutyl)-7H-pyrrolo[2,3-d]pyrimidine-2-carbonitrile (pH and temperature not specified in the publication) [Teno 2010]; 0.00012 mM for 2-(cyclohexylamino)pyrimidine-4-carbonitrile (pH and temperature not specified in the publication) [Teno 2010]; 0.00017 mM for 4-(cyclohexylamino)pyrimidine-2-carbonitrile (pH and temperature not specified in the publication) [Teno 2010]; 0.00022 mM for 6-(4-chlorobenzyl)-7-(2-cyclohexylethyl)-7H-pyrrolo[2,3-d]pyrimidine-2-carbonitrile (pH and temperature not specified in the publication) [Teno 2010]; 0.001 mM for 6-(4-chlorobenzyl)-7-(3-cyclohexylpropyl)-7H-pyrrolo[2,3-d]pyrimidine-2-carbonitrile (IC50 above 0.001 mM, pH and temperature not specified in the publication) [Teno 2010]; 0.001 mM for 6-(4-chlorobenzyl)-7-(2-cycloheptylethyl)-7H-pyrrolo[2,3-d]pyrimidine-2-carbonitrile (IC50 above 0.001 mM, pH and temperature not specified in the publication) [Teno 2010]; 0.001 mM for 6-(4-chlorobenzyl)-7-(2-cyclooctylethyl)-7H-pyrrolo[2,3-d]pyrimidine-2-carbonitrile (IC50 above 0.001 mM, pH and temperature not specified in the publication) [Teno 2010]
IC50 in Homo sapiens: 0.001 mM for 6-(4-chlorobenzyl)-7-[2-(3-chlorophenyl)ethyl]-7H-pyrrolo[2,3-d]pyrimidine-2-carbonitrile (IC50 above 0.001 mM, pH and temperature not specified in the publication) [Teno 2010]; 0.001 mM for 6-(4-chlorobenzyl)-7-[2-(4-chlorophenyl)ethyl]-7H-pyrrolo[2,3-d]pyrimidine-2-carbonitrile (IC50 above 0.001 mM, pH and temperature not specified in the publication) [Teno 2010]; 0.001 mM for 6-(cyclohexylamino)pyridine-2-carbonitrile (IC50 above 0.001 mM, pH and temperature not specified in the publication) [Teno 2010]; 0.001 mM for 6-(cyclohexylamino)pyrazine-2-carbonitrile (IC50 above 0.001 mM, pH and temperature not specified in the publication) [Teno 2010]; 0.001 mM for 3-(cyclohexylamino)benzonitrile (IC50 above 0.001 mM, pH and temperature not specified in the publication) [Teno 2010]; 0.001 mM for 6-(4-chlorobenzyl)-7-[2-(piperidin-1-yl)ethyl]-7H-pyrrolo[2,3-d]pyrimidine-2-carbonitrile (IC50 above 0.001 mM, pH and temperature not specified in the publication) [Teno 2010]; 0.0113 mM for 4-dihydrotanshinone (with elastin as substrate, at pH 5.5 and 37°C) [Sharma 2015]; 0.015 mM for 4-dihydrotanshinone (with collagen type I as substrate, at pH 5.5 and 37°C) [Sharma 2015]; 0.08 mM for NSC13345 (at pH 5.5 and 25°C) [Novinec 2014a]; 0.5 mM for piperidin-2-yl-[2-(trifluoromethyl)-6-[4-(trifluoromethyl)phenyl]pyridin-4-yl] methanol (at pH 5.5 and 28°C) [Novinec 2014b]; 1 mM for 3-amino-4-[(tetrahydro-2-furanylmethyl)amino] benzoic acid (at pH 5.5 and 28°C) [Novinec 2014b]; 0.0117 mM for E-64 (at pH 5.5 and 25°C) [Roy 2012]; 0.005 mM for suramin (pH 5.5, 25°C, 16.0% inhibition of activity with benzyloxycarbonyl-Phe-Arg-7-amido-4-methylcoumarin as substrate, no inhibition with gelatin as substrate) [Law 2019]; 0.009 mM for 3,3'-[(3-carboxy-4-oxocyclohexa-2,5-dien-1-ylidene)methylene]bis(6-hydroxybenzoic acid) (pH 5.5, 25°C, collagenase activity, 1.7% inhibition of activity with benzyloxycarbonyl-Phe-Arg-7-amido-4-methylcoumarin as substrate, no inhibition with gelatin as substrate) [Law 2019]; 0.0093 mM for sclareol (pH 5.5, 25°C, 3.7% inhibition of activity with benzyloxycarbonyl-Phe-Arg-7-amido-4-methylcoumarin as substrate, no inhibition with gelatin as substrate) [Law 2019]; 0.0143 mM for acetyl-strophanthidin (pH 5.5, 25°C, collagenase activity, 5.4% inhibition of activity with benzyloxycarbonyl-Phe-Arg-7-amido-4-methylcoumarin as substrate, no inhibition with gelatin as substrate) [Law 2019]; 0.0195 mM for (2E,4E)-5-(1-hydroxy-2,6,6-trimethyl-4-oxocyclohex-2-en-1-yl)-3-methylpenta-2,4-dienoic acid (pH 5.5, 25°C, collagenase activity, 4.9% inhibition of activity with benzyloxycarbonyl-Phe-Arg-7-amido-4-methylcoumarin as substrate, no inhibition with gelatin as substrate) [Law 2019]
IC50 in Homo sapiens: 0.075 mM for 6,8-dihydroxy-3-(3,4,5-trihydroxyphenyl)-2,3-dihydro-1,4-benzodioxin-2-yl 3,4,5-trihydroxybenzoate (pH 5.5, 25°C, collagenase activity, 12% inhibition of activity with benzyloxycarbonyl-Phe-Arg-7-amido-4-methylcoumarin as substrate, no inhibition with gelatin as substrate) [Law 2019]; 0.088 mM for ellipticine (pH 5.5, 25°C, 4.0% inhibition of activity with benzyloxycarbonyl-Phe-Arg-7-amido-4-methylcoumarin as substrate, no inhibition with gelatin as substrate) [Law 2019]; 0.186 mM for 13-methyl-2H,10H-[1,3]benzodioxolo[5,6-c][1,3]dioxolo[4,5-i]phenanthridin-13-ium (pH 5.5, 25°C, collagenase activity, 14% inhibition of activity with benzyloxycarbonyl-Phe-Arg-7-amido-4-methylcoumarin as substrate, no inhibition with gelatin as substrate) [Law 2019]; 0.000047 mM for Phe-Phe-fluoromethylketone (pH and temperature not specified in the publication) [Qiu 2016]; 0.00879 mM for kushennol F (pH and temperature not specified in the publication) [Qiu 2016]; 0.0272 mM for sophoraflavanone G (pH and temperature not specified in the publication) [Qiu 2016]; 0.00000056 mM for odanacatib (50 mM MES pH 5.5, 25 mM EDTA and 2.5 mM DTT. 0.05% Tween20 (v/v), 37°C) [Mons 2019]; 0.00000057 mM for N-(cyanomethyl)-4-fluoro-N2-[(1S)-2,2,2-trifluoro-1-[4'-(methanesulfonyl)[1,1'-biphenyl]-4-yl]ethyl]-L-leucinamide (50 mM MES pH 5.5, 25 mM EDTA and 2.5 mM DTT. 0.05% Tween20 (v/v), 37°C) [Mons 2019]; 0.0000019 mM for E-64 (pH and temperature not specified in the publication) [Mons 2019]; 0.000047 mM for N-(3-bromoprop-2-yn-1-yl)-4-fluoro-N2-[(1S)-2,2,2-trifluoro-1-[4'-(methanesulfonyl)[1,1'-biphenyl]-4-yl]ethyl]-L-leucinamide (50 mM MES pH 5.5, 25 mM EDTA and 2.5 mM DTT. 0.05% Tween20 (v/v), 37°C) [Mons 2019]; 0.00029 mM for 4-fluoro-N-prop-2-yn-1-yl-N2-[(1S)-2,2,2-trifluoro-1-[4'-(methanesulfonyl)[1,1'-biphenyl]-4-yl]ethyl]-L-leucinamide (50 mM MES pH 5.5, 25 mM EDTA and 2.5 mM DTT. 0.05% Tween20 (v/v), 37°C) [Mons 2019]; 0.00035 mM for N-but-3-yn-2-yl-4-fluoro-N2-[(1S)-2,2,2-trifluoro-1-[4'-(methanesulfonyl)[1,1'-biphenyl]-4-yl]ethyl]-L-leucinamide (50 mM MES pH 5.5, 25 mM EDTA and 2.5 mM DTT. 0.05% Tween20 (v/v), 37°C) [Mons 2019]; 0.026 mM for N-(1-ethynylcyclopropyl)-4-fluoro-N2-[(1S)-2,2,2-trifluoro-1-[4'-(methanesulfonyl)[1,1'-biphenyl]-4-yl]ethyl]-L-leucinamide (50 mM MES pH 5.5, 25 mM EDTA and 2.5 mM DTT. 0.05% Tween20 (v/v), 37°C) [Mons 2019]; 0.000000005 mM for N-(cyanomethyl)-N2-[(1S)-2,2,2-trifluoro-1-[4'-(piperazin-1-yl)[1,1'-biphenyl]-4-yl]ethyl]-L-leucinamide (IC50 below 5 pM, pH and temperature not specified in the publication) [Lu 2018]
IC50 in Homo sapiens: 0.0000002 mM for N-[1-[(cyanomethyl)carbamoyl]cyclohexyl]-4-[2-(4-methylpiperazin-1-yl)-1,3-thiazol-4-yl]benzamide (pH and temperature not specified in the publication) [Lu 2018]; 0.0000002 mM for 4'-[(1S)-1-([(2S)-1-[(1-cyanocyclopropyl)amino]-4-fluoro-4-methyl-1-oxopentan-2-yl]amino)-2,2,2-trifluoroethyl][1,1'-biphenyl]-4-sulfonic acid (pH and temperature not specified in the publication) [Lu 2018]; 0.0000002 mM for 4'-[(1S)-1-([(2S)-1-[(cyanomethyl)amino]-4-methyl-1-oxopentan-2-yl]amino)-2,2,2-trifluoroethyl][1,1'-biphenyl]-4-sulfonic acid (pH and temperature not specified in the publication) [Lu 2018]; 0.0000002 mM for N-cyano-N2-[4-[4-(piperazin-1-yl)phenyl]thiophen-3-yl]-L-leucinamide (pH and temperature not specified in the publication) [Lu 2018]; 0.0000002 mM for N2-[(1S)-1-[4'-(2-amino-2-oxoethyl)[1,1'-biphenyl]-4-yl]-2,2,2-trifluoroethyl]-N-(1-cyanocyclopropyl)-4-fluoro-L-leucinamide (pH and temperature not specified in the publication) [Lu 2018]; 0.00000028 mM for (11R,12R)-14,14-difluoro-34-(methylsulfanyl)-N-(prop-2-yn-1-yl)-11,12,13,14,15,16-hexahydro[11,21:22,31-terphenyl]-12-carboxamide (pH and temperature not specified in the publication) [Lu 2018]; 0.000001 mM for 4-(cyclohexylamino)-6-(piperazin-1-yl)-1,3,5-triazine-2-carbonitrile (pH and temperature not specified in the publication) [Lu 2018]; 0.000001 mM for 7-(2,2-dimethylpropyl)-6-[(1,3-dioxo-2,8-diazaspiro[4.5]decan-2-yl)methyl]-7H-pyrrolo[2,3-d]pyrimidine-2-carbonitrile (IC50 below 1 nM, pH and temperature not specified in the publication) [Lu 2018]; 0.0000014 mM for N-[1-[(cyanomethyl)carbamoyl]cyclohexyl]-4-(4-propylpiperazin-1-yl)benzamide (pH and temperature not specified in the publication) [Lu 2018]; 0.000003 mM for (2R)-N-cyano-4-methyl-2-[4'-(piperazin-1-yl)[1,1'-biphenyl]-3-yl]pentanamide (pH and temperature not specified in the publication) [Lu 2018]; 0.000003 mM for N-[(2S)-4-methyl-1-([2-[4-(2-methylpropoxy)anilino]ethyl]amino)-1-oxopentan-2-yl]-2,3-dihydro-1-benzofuran-2-carboxamide (IC50 below 3 nM, pH and temperature not specified in the publication) [Lu 2018]; 0.000004 mM for 4-(cyclohexylamino)-6-(piperazin-1-yl)-1,3,5-triazine-2-carbonitrile (pH and temperature not specified in the publication) [Lu 2018]; 0.0000048 mM for (4-[[(2S)-2-([1-[([1,1'-biphenyl]-3-yl)amino]cyclohexane-1-carbonyl]amino)butyl]amino]phenoxy)acetic acid (pH and temperature not specified in the publication) [Lu 2018]; 0.0000048 mM for 4-[2-(4-methylpiperazin-1-yl)-4,5-dihydro-1,3-thiazol-4-yl]-N-(1-[[(3S,4R)-2-oxo-4-phenoxyazetidin-3-yl]carbamoyl]cyclohexyl)benzamide (pH and temperature not specified in the publication) [Lu 2018]
IC50 in Homo sapiens: 0.0000068 mM for N-[(2S)-1-[4-(benzyloxy)anilino]butan-2-yl]-N2-(morpholine-4-carbonyl)-L-leucinamide (pH and temperature not specified in the publication) [Lu 2018]; 0.000021 mM for methyl 5-hydroxy-7,12-dioxo-7,12-dihydrodinaphtho[1,2-b:2',3'-d]furan-6-carboxylate (pH and temperature not specified in the publication) [Lu 2018]; 0.000021 mM for N-(1-cyanocyclopropyl)-4-fluoro-N2-[(1S)-2,2,2-trifluoro-1-[4'-(1-hydroxycyclopropyl)[1,1'-biphenyl]-4-yl]ethyl]-L-leucinamide (pH and temperature not specified in the publication) [Lu 2018]; 0.000026 mM for 1-[(1H-imidazol-4-yl)methyl]-2,3,4,9-tetrahydro-1H-pyrido[3,4-b]indole (pH and temperature not specified in the publication) [Lu 2018]; 0.0000345 mM for sodium (2S,3S)-3-[[(2S)-4-methyl-1-(2-methylpropoxy)pentan-2-yl]amino]oxirane-2-carboxylate (pH and temperature not specified in the publication) [Lu 2018]; 0.0062 mM for 1,6-dimethyl-1,2-dihydrophenanthro[1,2-b]furan-10,11-dione (pH and temperature not specified in the publication) [Lu 2018]; 0.0088 mM for 2-(2,4-dihydroxyphenyl)-5,7-dihydroxy-6-[5-methyl-2-(prop-1-en-2-yl)hex-4-en-1-yl]-2,3-dihydro-4H-1-benzopyran-4-one (pH and temperature not specified in the publication) [Lu 2018]; 0.02724 mM for 2-(2,4-dihydroxyphenyl)-5,7-dihydroxy-6-[5-methyl-2-(prop-1-en-2-yl)hex-4-en-1-yl]-2,3-dihydro-4H-1-benzopyran-4-one (pH and temperature not specified in the publication) [Lu 2018]; 0.08 mM for S-[2-[2-(dihydroxymethyl)anilino]-2-oxoethyl] carbamothioate (pH and temperature not specified in the publication) [Lu 2018]
KM in Homo sapiens: 0.0083 mM for benzyloxycarbonyl-Leu-Arg 4-methylcoumarin 7-amide [Bossard 1996]; 0.013 mM for Benzyloxycarbonyl-Leu-Leu-Arg 4-methylcoumarin 7-amide [Bossard 1996]; 0.03 mM for tert-butyloxycarbonyl-Val-Leu-Lys 4-methylcoumarin 7-amide [Bossard 1996]; 0.033 mM for Benzyloxycarbonyl-Val-Arg 4-methylcoumarin 7-amide [Bossard 1996]; 0.044 mM for Benzyloxycarbonyl-Val-Val-Arg 4-methylcoumarin 7-amide [Bossard 1996]; 0.05 mM for Succinyl-Leu-Tyr 4-methylcoumarin 7-amide [Bossard 1996]; 0.058 mM for Benzyloxycarbonyl-Phe-Arg 4-methylcoumarin 7-amide [Bossard 1996]; 0.16 mM for Acetyl-Phe-Arg 4-methylcoumarin 7-amide [Bossard 1996]; 0.17 mM for Benzyloxycarbonyl-Glu-Arg 4-methylcoumarin 7-amide [Bossard 1996]; 0.24 mM for tert-butyloxycarbonyl-Val-Pro-Arg 4-methylcoumarin 7-amide [Bossard 1996]; 0.28 mM for Pro-Phe-Arg 4-methylcoumarin 7-amide [Bossard 1996]; 0.34 mM for benzoyl-Phe-Val-Arg 4-methylcoumarin 7-amide [Bossard 1996]; 0.51 mM for benzoyl-Arg 4-methylcoumarin 7-amide [Bossard 1996]; 1.1 mM for tosyl-Gly-Pro-Arg 4-methylcoumarin 7-amide [Bossard 1996]; 0.0004 mM for Benzyloxycarbonyl-Leu-Leu-Arg 4-methylcoumarin 7-amide [Brömme 1996b]; 0.0038 mM for benzyloxycarbonyl-Leu-Arg 4-methylcoumarin 7-amide [Brömme 1996b]; 0.0075 mM for Benzyloxycarbonyl-Phe-Arg 4-methylcoumarin 7-amide [Brömme 1996b]; 0.0131 mM for Benzyloxycarbonyl-Val-Arg 4-methylcoumarin 7-amide [Brömme 1996b]; 0.0185 mM for Benzyloxycarbonyl-Val-Val-Arg 4-methylcoumarin 7-amide [Brömme 1996b]; 0.023 mM for benzyloxycarbonyl-Arg-Arg 4-methylcoumarin 7-amide [Brömme 1996b]; 0.036 mM for CBZ-Phe-Arg-4-methylcoumarin 7-amide [McGrath 2003]; 0.000006 mM for N-[(1S)-2,2,2-trifluoro-1-[4'-(methylsulfonyl)biphenyl-4-yl]ethyl]-L-leucyl-L-methioninamide [Leger 2007]; 0.000087 mM for N-[(1S)-2,2,2-trifluoro-1-[4'-(methylsulfonyl)biphenyl-4-yl]ethyl]-L-leucyl-L-alaninamide [Leger 2007]; 0.000119 mM for N-[(1S)-2,2,2-trifluoro-1-[4'-(methylsulfonyl)biphenyl-4-yl]ethyl]-L-leucylglycinamide [Leger 2007]; 0.002 mM for Z-Leu-Arg-7-amido-4-methylcoumarin [Leger 2007]; 0.0075 mM for carbobenzyloxy-Leu-Arg-4-methylcoumaryl-7-amide (pH 7.0, 37°C, recombinant enzyme) [Tada 2008]; 0.0032 mM for benzyloxycarbonyl-Val-Val-Arg-7-amido-4-methylcoumarin (enzyme in the presence of 300 mM NaCl, in 50 mM HEPES, pH 7.4, containing 1 mM EDTA and 2.5 mM dithiothreitol, at 25°C) [Novinec 2010]; 0.0051 mM for benzyloxycarbonyl-Phe-Arg-7-amido-4-methylcoumarin (enzyme in the presence of 300 mM NaCl, in 50 mM HEPES, pH 7.4, containing 1 mM EDTA and 2.5 mM dithiothreitol, at 25°C) [Novinec 2010]
KM in Homo sapiens: 0.0077 mM for benzyloxycarbonyl-Val-Val-Arg-7-amido-4-methylcoumarin (enzyme in the absence of NaCl, in 50 mM HEPES, pH 7.4, containing 1 mM EDTA and 2.5 mM dithiothreitol, at 25°C) [Novinec 2010]; 0.021 mM for benzyloxycarbonyl-Phe-Arg-7-amido-4-methylcoumarin (enzyme in the absence of NaCl, in 50 mM HEPES, pH 7.4, containing 1 mM EDTA and 2.5 mM dithiothreitol, at 25°C) [Novinec 2010]; 0.0024 mM for Z-Leu-Arg-7-amido-4-methylcoumarin (mutant enzyme K9E/I171E/Q172S, in 100 mM sodium acetate buffer, pH 5.5, containing 2.5 mM dithiothreitol, and 2.5 mM EDTA, at 28°C) [Cherney 2011]; 0.0033 mM for Z-Leu-Arg-7-amido-4-methylcoumarin (wild type enzyme, in 100 mM sodium acetate buffer, pH 5.5, containing 2.5 mM dithiothreitol, and 2.5 mM EDTA, at 28°C) [Cherney 2011]; 0.0034 mM for Z-Gly-Pro-Arg-7-amido-4-methylcoumarin (mutant enzyme K9E, in 100 mM sodium acetate buffer, pH 5.5, containing 2.5 mM dithiothreitol, and 2.5 mM EDTA, at 28°C) [Cherney 2011]; 0.0035 mM for Z-Leu-Arg-7-amido-4-methylcoumarin (mutant enzyme K9E, in 100 mM sodium acetate buffer, pH 5.5, containing 2.5 mM dithiothreitol, and 2.5 mM EDTA, at 28°C) [Cherney 2011]; 0.0037 mM for Z-Gly-Pro-Arg-7-amido-4-methylcoumarin (mutant enzyme K9E/I171E/Q172S, in 100 mM sodium acetate buffer, pH 5.5, containing 2.5 mM dithiothreitol, and 2.5 mM EDTA, at 28°C) [Cherney 2011]; 0.0037 mM for Z-Leu-Arg-7-amido-4-methylcoumarin (mutant enzyme K9E/I171E/Q172S/N190M/K191G/L195K, in 100 mM sodium acetate buffer, pH 5.5, containing 2.5 mM dithiothreitol, and 2.5 mM EDTA, at 28°C) [Cherney 2011]; 0.0037 mM for Z-Leu-Arg-7-amido-4-methylcoumarin (mutant enzyme K9E/N190M/K191G/L195K , in 100 mM sodium acetate buffer, pH 5.5, containing 2.5 mM dithiothreitol, and 2.5 mM EDTA, at 28°C) [Cherney 2011]; 0.0038 mM for Z-Gly-Pro-Arg-7-amido-4-methylcoumarin (mutant enzyme N190M/K191G/L195K, in 100 mM sodium acetate buffer, pH 5.5, containing 2.5 mM dithiothreitol, and 2.5 mM EDTA, at 28°C) [Cherney 2011]; 0.0043 mM for Z-Gly-Pro-Arg-7-amido-4-methylcoumarin (mutant enzyme K9E/N190M/K191G/L195K, in 100 mM sodium acetate buffer, pH 5.5, containing 2.5 mM dithiothreitol, and 2.5 mM EDTA, at 28°C) [Cherney 2011]; 0.0046 mM for Z-Leu-Arg-7-amido-4-methylcoumarin (mutant enzyme N190M/K191G/L195K, in 100 mM sodium acetate buffer, pH 5.5, containing 2.5 mM dithiothreitol, and 2.5 mM EDTA, at 28°C) [Cherney 2011]; 0.0058 mM for Z-Gly-Pro-Arg-7-amido-4-methylcoumarin (mutant enzyme K9E/I171E/Q172S/N190M/K191G/L195K, in 100 mM sodium acetate buffer, pH 5.5, containing 2.5 mM dithiothreitol, and 2.5 mM EDTA, at 28°C) [Cherney 2011]
KM in Homo sapiens: 0.048 mM for Z-Gly-Pro-Arg-7-amido-4-methylcoumarin (wild type enzyme, in 100 mM sodium acetate buffer, pH 5.5, containing 2.5 mM dithiothreitol, and 2.5 mM EDTA, at 28°C) [Cherney 2011]; 0.0094 mM for carbobenzoxy-Phe-Arg-7-amido-4-methylcoumarin (at pH 5.5 and 37°C) [Sharma 2015]; 0.005 mM for Z-Phe-Arg-7-amido-4-methylcoumarin (at pH 5.5 and 25°C) [Roy 2012]
kcat in Homo sapiens: 0.008 s-1 for Succinyl-Leu-Tyr 4-methylcoumarin 7-amide [Bossard 1996]; 0.016 s-1 for Acetyl-Phe-Arg 4-methylcoumarin 7-amide [Bossard 1996]; 0.021 s-1 for Benzyloxycarbonyl-Val-Val-Arg 4-methylcoumarin 7-amide [Bossard 1996]; 0.037 s-1 for Benzyloxycarbonyl-Glu-Arg 4-methylcoumarin 7-amide [Bossard 1996]; 0.078 s-1 for Benzyloxycarbonyl-Leu-Leu-Arg 4-methylcoumarin 7-amide [Bossard 1996]; 0.083 s-1 for tert-butyloxycarbonyl-Val-Pro-Arg 4-methylcoumarin 7-amide [Bossard 1996]; 0.092 s-1 for benzoyl-Arg 4-methylcoumarin 7-amide [Bossard 1996]; 0.16 s-1 for Pro-Phe-Arg 4-methylcoumarin 7-amide [Bossard 1996]; 0.39 s-1 for benzoyl-Phe-Val-Arg 4-methylcoumarin 7-amide [Bossard 1996]; 0.52 s-1 for tert-butyloxycarbonyl-Val-Leu-Lys 4-methylcoumarin 7-amide [Bossard 1996]; 2.2 s-1 for tosyl-Gly-Pro-Arg 4-methylcoumarin 7-amide [Bossard 1996]; 2.9 s-1 for Benzyloxycarbonyl-Val-Arg 4-methylcoumarin 7-amide [Bossard 1996]; 3.4 s-1 for benzyloxycarbonyl-Leu-Arg 4-methylcoumarin 7-amide [Bossard 1996]; 3.5 s-1 for Benzyloxycarbonyl-Phe-Arg 4-methylcoumarin 7-amide [Bossard 1996]; 0.0005 s-1 for benzyloxycarbonyl-Arg-Arg 4-methylcoumarin 7-amide [Brömme 1996b]; 0.01 s-1 for Benzyloxycarbonyl-Val-Val-Arg 4-methylcoumarin 7-amide [Brömme 1996b]; 0.02 s-1 for Benzyloxycarbonyl-Leu-Leu-Arg 4-methylcoumarin 7-amide [Brömme 1996b]; 0.9 s-1 for Benzyloxycarbonyl-Phe-Arg 4-methylcoumarin 7-amide [Brömme 1996b]; 0.98 s-1 for benzyloxycarbonyl-Leu-Arg 4-methylcoumarin 7-amide [Brömme 1996b]; 1.06 s-1 for Benzyloxycarbonyl-Val-Arg 4-methylcoumarin 7-amide [Brömme 1996b]; 0.00011 s-1 for 2,2'-N,N'-bis(benzyloxycarbonyl)-L-leucinylcarbohydrazide (pH 5.5, room temperature) [Bossard 1999]; 3.25 s-1 for N-[(1S)-2,2,2-trifluoro-1-[4'-(methylsulfonyl)biphenyl-4-yl]ethyl]-L-leucyl-L-methioninamide [Leger 2007]; 23.2 s-1 for N-[(1S)-2,2,2-trifluoro-1-[4'-(methylsulfonyl)biphenyl-4-yl]ethyl]-L-leucyl-L-alaninamide [Leger 2007]; 23.2 s-1 for N-[(1S)-2,2,2-trifluoro-1-[4'-(methylsulfonyl)biphenyl-4-yl]ethyl]-L-leucylglycinamide [Leger 2007]; 79 s-1 for Z-Leu-Arg-7-amido-4-methylcoumarin [Leger 2007]; 56.1 s-1 for carbobenzyloxy-Leu-Arg-4-methylcoumaryl-7-amide (pH 7.0, 37°C, recombinant enzyme) [Tada 2008]; 0.19 s-1 for benzyloxycarbonyl-Val-Val-Arg-7-amido-4-methylcoumarin (enzyme in the presence of 300 mM NaCl, in 50 mM HEPES, pH 7.4, containing 1 mM EDTA and 2.5 mM dithiothreitol, at 25°C) [Novinec 2010]; 0.37 s-1 for benzyloxycarbonyl-Val-Val-Arg-7-amido-4-methylcoumarin (enzyme in the absence of NaCl, in 50 mM HEPES, pH 7.4, containing 1 mM EDTA and 2.5 mM dithiothreitol, at 25°C) [Novinec 2010]
kcat in Homo sapiens: 39 s-1 for benzyloxycarbonyl-Phe-Arg-7-amido-4-methylcoumarin (enzyme in the presence of 300 mM NaCl, in 50 mM HEPES, pH 7.4, containing 1 mM EDTA and 2.5 mM dithiothreitol, at 25°C) [Novinec 2010]; 91 s-1 for benzyloxycarbonyl-Phe-Arg-7-amido-4-methylcoumarin (enzyme in the absence of NaCl, in 50 mM HEPES, pH 7.4, containing 1 mM EDTA and 2.5 mM dithiothreitol, at 25°C) [Novinec 2010]; 1.9 s-1 for Z-Gly-Pro-Arg-7-amido-4-methylcoumarin (mutant enzyme K9E/N190M/K191G/L195K , in 100 mM sodium acetate buffer, pH 5.5, containing 2.5 mM dithiothreitol, and 2.5 mM EDTA, at 28°C) [Cherney 2011]; 2 s-1 for Z-Gly-Pro-Arg-7-amido-4-methylcoumarin (mutant enzyme K9E, in 100 mM sodium acetate buffer, pH 5.5, containing 2.5 mM dithiothreitol, and 2.5 mM EDTA, at 28°C) [Cherney 2011]; 2.1 s-1 for Z-Gly-Pro-Arg-7-amido-4-methylcoumarin (mutant enzyme K9E/I171E/Q172S, in 100 mM sodium acetate buffer, pH 5.5, containing 2.5 mM dithiothreitol, and 2.5 mM EDTA, at 28°C) [Cherney 2011]; 2.9 s-1 for Z-Gly-Pro-Arg-7-amido-4-methylcoumarin (wild type enzyme, in 100 mM sodium acetate buffer, pH 5.5, containing 2.5 mM dithiothreitol, and 2.5 mM EDTA, at 28°C) [Cherney 2011]; 3.6 s-1 for Z-Gly-Pro-Arg-7-amido-4-methylcoumarin (mutant enzyme K9E/I171E/Q172S/N190M/K191G/L195K, in 100 mM sodium acetate buffer, pH 5.5, containing 2.5 mM dithiothreitol, and 2.5 mM EDTA, at 28°C) [Cherney 2011]; 3.7 s-1 for Z-Gly-Pro-Arg-7-amido-4-methylcoumarin (mutant enzyme N190M/K191G/L195K, in 100 mM sodium acetate buffer, pH 5.5, containing 2.5 mM dithiothreitol, and 2.5 mM EDTA, at 28°C) [Cherney 2011]; 5.6 s-1 for Z-Leu-Arg-7-amido-4-methylcoumarin (mutant enzyme K9E/I171E/Q172S/N190M/K191G/L195K, in 100 mM sodium acetate buffer, pH 5.5, containing 2.5 mM dithiothreitol, and 2.5 mM EDTA, at 28°C) [Cherney 2011]; 5.7 s-1 for Z-Leu-Arg-7-amido-4-methylcoumarin (mutant enzyme K9E, in 100 mM sodium acetate buffer, pH 5.5, containing 2.5 mM dithiothreitol, and 2.5 mM EDTA, at 28°C) [Cherney 2011]; 6.2 s-1 for Z-Leu-Arg-7-amido-4-methylcoumarin (wild type enzyme, in 100 mM sodium acetate buffer, pH 5.5, containing 2.5 mM dithiothreitol, and 2.5 mM EDTA, at 28°C) [Cherney 2011]; 6.4 s-1 for Z-Leu-Arg-7-amido-4-methylcoumarin (mutant enzyme K9E/I171E/Q172S, in 100 mM sodium acetate buffer, pH 5.5, containing 2.5 mM dithiothreitol, and 2.5 mM EDTA, at 28°C) [Cherney 2011]; 7.6 s-1 for Z-Leu-Arg-7-amido-4-methylcoumarin (mutant enzyme K9E/N190M/K191G/L195K , in 100 mM sodium acetate buffer, pH 5.5, containing 2.5 mM dithiothreitol, and 2.5 mM EDTA, at 28°C) [Cherney 2011]
kcat in Homo sapiens: 9.1 s-1 for Z-Leu-Arg-7-amido-4-methylcoumarin (mutant enzyme N190M/K191G/L195K, in 100 mM sodium acetate buffer, pH 5.5, containing 2.5 mM dithiothreitol, and 2.5 mM EDTA, at 28°C) [Cherney 2011]; 17 s-1 for carbobenzoxy-Phe-Arg-7-amido-4-methylcoumarin (at pH 5.5 and 37°C) [Sharma 2015]
kcat/KM in Homo sapiens: 118.8 mM-1 s-1 for benzyloxycarbonyl-Gly-L-Pro-L-Arg-7-amido-4-methylcoumarin (pH and temperature not specified in the publication) [Kometani 2010]; 48 mM-1 s-1 for benzyloxycarbonyl-Val-Val-Arg-7-amido-4-methylcoumarin (enzyme in the absence of NaCl, in 50 mM HEPES, pH 7.4, containing 1 mM EDTA and 2.5 mM dithiothreitol, at 25°C) [Novinec 2010]; 59 mM-1 s-1 for benzyloxycarbonyl-Val-Val-Arg-7-amido-4-methylcoumarin (enzyme in the presence of 300 mM NaCl, in 50 mM HEPES, pH 7.4, containing 1 mM EDTA and 2.5 mM dithiothreitol, at 25°C) [Novinec 2010]; 4300 mM-1 s-1 for benzyloxycarbonyl-Phe-Arg-7-amido-4-methylcoumarin (enzyme in the absence of NaCl, in 50 mM HEPES, pH 7.4, containing 1 mM EDTA and 2.5 mM dithiothreitol, at 25°C) [Novinec 2010]; 7600 mM-1 s-1 for benzyloxycarbonyl-Phe-Arg-7-amido-4-methylcoumarin (enzyme in the presence of 300 mM NaCl, in 50 mM HEPES, pH 7.4, containing 1 mM EDTA and 2.5 mM dithiothreitol, at 25°C) [Novinec 2010]; 1500 mM-1 s-1 for Z-Leu-Arg-7-amido-4-methylcoumarin (mutant enzyme K9E/I171E/Q172S/N190M/K191G/L195K, in 100 mM sodium acetate buffer, pH 5.5, containing 2.5 mM dithiothreitol, and 2.5 mM EDTA, at 28°C) [Cherney 2011]; 1600 mM-1 s-1 for Z-Leu-Arg-7-amido-4-methylcoumarin (mutant enzyme K9E, in 100 mM sodium acetate buffer, pH 5.5, containing 2.5 mM dithiothreitol, and 2.5 mM EDTA, at 28°C) [Cherney 2011]; 1900 mM-1 s-1 for Z-Leu-Arg-7-amido-4-methylcoumarin (wild type enzyme, in 100 mM sodium acetate buffer, pH 5.5, containing 2.5 mM dithiothreitol, and 2.5 mM EDTA, at 28°C) [Cherney 2011]; 2000 mM-1 s-1 for Z-Leu-Arg-7-amido-4-methylcoumarin (mutant enzyme N190M/K191G/L195K, in 100 mM sodium acetate buffer, pH 5.5, containing 2.5 mM dithiothreitol, and 2.5 mM EDTA, at 28°C) [Cherney 2011]; 2100 mM-1 s-1 for Z-Leu-Arg-7-amido-4-methylcoumarin (mutant enzyme K9E/N190M/K191G/L195K, in 100 mM sodium acetate buffer, pH 5.5, containing 2.5 mM dithiothreitol, and 2.5 mM EDTA, at 28°C) [Cherney 2011]; 2700 mM-1 s-1 for Z-Leu-Arg-7-amido-4-methylcoumarin (mutant enzyme K9E/I171E/Q172S, in 100 mM sodium acetate buffer, pH 5.5, containing 2.5 mM dithiothreitol, and 2.5 mM EDTA, at 28°C) [Cherney 2011]; 4400 mM-1 s-1 for Z-Gly-Pro-Arg-7-amido-4-methylcoumarin (mutant enzyme K9E/N190M/K191G/L195K, in 100 mM sodium acetate buffer, pH 5.5, containing 2.5 mM dithiothreitol, and 2.5 mM EDTA, at 28°C) [Cherney 2011]; 5700 mM-1 s-1 for Z-Gly-Pro-Arg-7-amido-4-methylcoumarin (mutant enzyme K9E/I171E/Q172S, in 100 mM sodium acetate buffer, pH 5.5, containing 2.5 mM dithiothreitol, and 2.5 mM EDTA, at 28°C) [Cherney 2011]
kcat/KM in Homo sapiens: 5900 mM-1 s-1 for Z-Gly-Pro-Arg-7-amido-4-methylcoumarin (mutant enzyme K9E, in 100 mM sodium acetate buffer, pH 5.5, containing 2.5 mM dithiothreitol, and 2.5 mM EDTA, at 28°C) [Cherney 2011]; 6000 mM-1 s-1 for Z-Gly-Pro-Arg-7-amido-4-methylcoumarin (wild type enzyme, in 100 mM sodium acetate buffer, pH 5.5, containing 2.5 mM dithiothreitol, and 2.5 mM EDTA, at 28°C) [Cherney 2011]; 6200 mM-1 s-1 for Z-Gly-Pro-Arg-7-amido-4-methylcoumarin (mutant enzyme K9E/I171E/Q172S/N190M/K191G/L195K, in 100 mM sodium acetate buffer, pH 5.5, containing 2.5 mM dithiothreitol, and 2.5 mM EDTA, at 28°C) [Cherney 2011]; 9700 mM-1 s-1 for Z-Gly-Pro-Arg-7-amido-4-methylcoumarin (mutant enzyme N190M/K191G/L195K, in 100 mM sodium acetate buffer, pH 5.5, containing 2.5 mM dithiothreitol, and 2.5 mM EDTA, at 28°C) [Cherney 2011]; 1800 mM-1 s-1 for carbobenzoxy-Phe-Arg-7-amido-4-methylcoumarin (at pH 5.5 and 37°C) [Sharma 2015]
Specific activity in Homo sapiens: 0.007-0.014 µmol/min/mg (substrate benzyloxycarbonyl-Phe-Arg 4-methylcoumarin 7-amide, procathepsin K) [McQueney 1997]; 15-25 µmol/min/mg (substrate benzyloxycarbonyl-Phe-Arg 4-methylcoumarin 7-amide, mature enzyme) [McQueney 1997]

Enzyme: EC 3.4.22.38: cathepsin K.

References:
[Bossard 1996] Bossard, M.J.; Tomaszek, T.A.; Thompson, S.K.; Amegadzie, B.Y.; Hanning, C.R.; Jones, C.J.; Kurdyla, J.T.; McNulty, D.E.; Drake, F.H.; Gowen, M.; Levy, M.A. Proteolytic activity of human osteoclast cathepsin K. Expression, purification, activation and substrate identification (1996), J. Biol. Chem., 271, 12517-12524.
[McQueney 1997] McQueney, M.S.; Amegadzie, B.Y.; D'Alessio, K.; Hanning, C.R.; McLaughlin, M.M.; McNulty, D.; Carr, S.A.; Ijames, C.; Kurdyla, J.; Jones, C.S. Autocatalytic activation of human cathepsin K (1997), J. Biol. Chem., 272, 13955-13960.
[Brömme 1996b] Brömme, D.; Okamoto, K.; Wang, B.B.; Biroc, S. Human cathepsin O2, a matrix protein-degrading cysteine protease expressed in osteoclasts (1996), J. Biol. Chem., 271, 2126-2132.
[Bossard 1999] Bossard, M.J.; Tomaszek, T.A.; Levy, M.A.; Ijames, C.F.; Huddleston, M.J.; Briand, J.; Thompson, S.; Halpert, S.; Veber, D.F.; Carr, S.A.; Meek, T.D.; Tew, D.G. Mechanism of inhibition of cathepsin K by potent, selective 1,5-Diacylcarbohydrazides: A new class of mechanism-based inhibitors of thiol proteases (1999), Biochemistry, 38, 15893-15902.
[McGrath 2003] McGrath, M.E.; Sprengeler, P.A.; Hill, C.M.; Martichonok, V.; Cheung, H.; Somoza, J.R.; Palmer, J.T.; Janc, J.W. Peptide ketobenzoxazole inhibitors bound to cathepsin K (2003), Biochemistry, 42, 15018-15028.
[Leger 2007] Leger, S.; Bayly, C.I.; Black, W.C.; Desmarais, S.; Falgueyret, J.P.; Masse, F.; Percival, M.D.; Truchon, J.F. Primary amides as selective inhibitors of cathepsin K (2007), Bioorg. Med. Chem. Lett., 17, 4328-4332.
[Tada 2008] Tada, S.; Tsutsumi, K.; Ishihara, H.; Suzuki, K.; Gohda, K.; Teno, N. Species differences between human and rat in the substrate specificity of cathepsin K (2008), J. Biochem., 144, 499-506.
[Kometani 2010] Kometani, M.; Nonomura, K.; Tomoo, T.; Niwa, S. Hurdles in the drug discovery of cathepsin K inhibitors (2010), Curr. Top. Med. Chem., 10, 733-744.
[Teno 2010] Teno, N.; Masuya, K. Orally bioavailable cathepsin K inhibitors with pyrrolopyrimidine scaffold (2010), Curr. Top. Med. Chem., 10, 752-766.
[Novinec 2010] Novinec, M.; Kovacic, L.; Lenarcic, B.; Baici, A. Conformational flexibility and allosteric regulation of cathepsin K (2010), Biochem. J., 429, 379-389.
[Cherney 2011] Cherney, M.M.; Lecaille, F.; Kienitz, M.; Nallaseth, F.S.; Li, Z.; James, M.N.; Broemme, D. Structure-activity analysis of cathepsin K/chondroitin 4-sulfate interactions (2011), J. Biol. Chem., 286, 8988-8998.
[Sharma 2015] Sharma, V.; Panwar, P.; O'Donoghue, A.J.; Cui, H.; Guido, R.V.; Craik, C.S.; Broemme, D. Structural requirements for the collagenase and elastase activity of cathepsin K and its selective inhibition by an exosite inhibitor (2015), Biochem. J., 465, 163-173.
[Novinec 2014a] Novinec, M.; Korenc, M.; Caflisch, A.; Ranganathan, R.; Lenarcic, B.; Baici, A. A novel allosteric mechanism in the cysteine peptidase cathepsin K discovered by computational methods (2014), Nat. Commun., 5, 3287.
[Novinec 2014b] Novinec, M.; Lenarcic, B.; Baici, A. Probing the activity modification space of the cysteine peptidase cathepsin K with novel allosteric modifiers (2014), PLoS ONE, 9, e106642.
[Roy 2012] Roy, S.; Dattagupta, J.; Biswas, S. Expression of recombinant human cathepsin K is enhanced by codon optimization (2012), Process Biochem., 47, 1944-1947.
[Law 2019] Law, S.; Du, X.; Panwar, P.; Honson, N.S.; Pfeifer, T.; Roberge, M.; Broemme, D. Identification of substrate-specific inhibitors of cathepsin K through high-throughput screening (2019), Biochem. J., 476, 499-512 .
[Qiu 2016] Qiu, Z.C.; Dong, X.L.; Dai, Y.; Xiao, G.K.; Wang, X.L.; Wong, K.C.; Wong, M.S.; Yao, X.S. Discovery of a new class of cathepsin K inhibitors in Rhizoma Drynariae as potential candidates for the treatment of osteoporosis (2016), Int. J. Mol. Sci., 17, E2116 .
[Mons 2019] Mons, E.; Jansen, I.D.C.; Loboda, J.; van Doodewaerd, B.R.; Hermans, J.; Verdoes, M.; van Boeckel, C.A.A.; van Veelen, P.A.; Turk, B.; Turk, D.; Ovaa, H. The Alkyne moiety as a latent electrophile in irreversible covalent small molecule inhibitors of cathepsin K (2019), J. Am. Chem. Soc., 141, 3507-3514 .
[Lu 2018] Lu, J.; Wang, M.; Wang, Z.; Fu, Z.; Lu, A.; Zhang, G. Advances in the discovery of cathepsin K inhibitors on bone resorption (2018), J. Enzyme Inhib. Med. Chem., 33, 890-904 .